# protein IpgB2
KEGG ortholog K13743
Symbol: ipgB2

Pathways
  Bacterial invasion of epithelial cells (map05100)
  Shigellosis (map05131)

Networks
  Shigella (nt06182)
  Shigella IpgB2 to ITGA/B-RhoGEF-RhoA signaling pathway (N01073)

References
  Iwai H et al. A bacterial effector targets Mad2L2, an APC inhibitor, to modulate host cell cycling. Cell 130:611-23 (2007) doi:10.1016/j.cell.2007.06.043
